Protein: ACE2 (angiotensin converting enzyme 2)
Organism: Homo sapiens
Source: PhosphoSitePlus regulatory sites
Protein type: EC 3.4.17.23; Membrane protein, integral; Protease
UniProt: Q9BYF1

Modified sites with a known effect (10):
- K26 ubiquitylation: STIEEQAkTFLDKFN | domain Peptidase_M2 | function: protein degradation | PMID 35894122
- K31 methylation: QAKTFLDkFNHEAED | domain Peptidase_M2 | function: molecular association, regulation | protein binding: Spike Glycoprotein (disrupted) | note: ACE2 peptide inhibitors, inhibit spike complexes at the cell surface, signi?cantly reduced SARS-CoV-2 spike protein at the cell surface and intracellularly in infected cells | PMID 34031383
- K112 ubiquitylation: SSVLSEDkSKRLNTI | domain Peptidase_M2 | function: protein degradation | PMID 35894122
- K114 ubiquitylation: VLSEDKSkRLNTILN | domain Peptidase_M2 | function: protein degradation | PMID 35894122
- R671 dimethylation: LFGEEDVrVANLKPR | domain Collectrin | function: molecular association, regulation | protein binding: Spike Glycoprotein (induced) | note: GSK3326595  inhibits SARS-CoV-2 spike pseudovirus infection host cells; GSK3326595 strongly inhibits ACE2-RBD interaction, also inhibits SARS-CoV-2 Omicron Spike1 protein | PMID 36114164
- S680 phosphorylation: ANLKPRIsFNFFVTA | domain Collectrin | function: protein conformation | note: induces  conformational changes in all types of SARS-CoV-2 | PMID 37292255
- S776 phosphorylation: KKKNKARsGENPYAS | function: protein stabilization | note: SARS-CoV-2 infection induces GLK overexpression and subsequent ACE2 stabilization | PMID 35894122
- Y781 phosphorylation: ARSGENPyASIDISK | function: molecular association, regulation | protein binding: LYN (induced); Fyn (induced); AP2M1 (disrupted) | PMID 33436498
- S783 phosphorylation: SGENPYAsIDISKGE | function: protein stabilization; molecular association, regulation | protein binding: AP2M1 (induced); GABARAP (induced); LC3A (induced) | note: SARS-CoV-2 infection induces GLK overexpression and subsequent ACE2 stabilization | PMID 33436498; 35894122
- S787 phosphorylation: PYASIDIsKGENNPG | process: transcription, induced | note: activation of ERK1/2 and upregulation of CCL2by  SARS-CoV VLPs | PMID 20484496
